OptFlux repository model iOD907: Steroid hormone biosynthesis
Organism: Kluyveromyces lactis NRRL Y-1140
1 reaction and 1 gene.

1. R03980 C3 (Estrone3-sulfate+H2O<=>Sulfate+Estrone), EC 3.1.6.1
   C02538_Estrone 3-sulfate_C18H22O5S + C00001 H2O <-> C00059 Sulfate + C00468 Estrone  (cytoplasmic)
   Genes: ATSA_KLULA_KLLA0F03146g